High-throughput cluster 70
Organism: Saccharomyces cerevisiae S288C
Source: YHTP2008, clusters from affinity purification and mass spectrometry

Subunits:
1. CRP1
2. IDS2
3. PEP4
4. RTN1
5. SOK1